Organism: Mus musculus

Ligands in cell-cell communication lists:
Calm1 (Calmodulin-1): listed by Cain 2020, CellTalkDB, NicheNet v1; predicted; PMID 19822743
Gad1 (Glutamate decarboxylase 1): listed by Cain 2020, LIANA mouse consensus, NicheNet v1
Agt (Angiotensinogen): listed by NicheNet v1; predicted
Anxa1 (Annexin A1): listed by NicheNet v1; predicted
Apln (Apelin): listed by NicheNet v1; predicted
App (Amyloid-beta precursor protein): listed by NicheNet v1; predicted
C3 (Complement C3): listed by NicheNet v1; predicted
Ccl19 (C-C motif chemokine 19): listed by NicheNet v1; predicted
Ccl20 (C-C motif chemokine 20): listed by NicheNet v1; predicted
Ccl21a (C-C motif chemokine 21a): listed by NicheNet v1; predicted
Ccl25 (C-C motif chemokine 25): listed by NicheNet v1; predicted
Ccl28 (C-C motif chemokine 28): listed by NicheNet v1; predicted
Ccl5 (C-C motif chemokine 5): listed by NicheNet v1; predicted
Cort (Cortistatin): listed by NicheNet v1; predicted
Cxcl1 (Growth-regulated alpha protein): listed by NicheNet v1; predicted
Cxcl10 (C-X-C motif chemokine 10): listed by NicheNet v1; predicted
Cxcl11 (C-X-C motif chemokine 11): listed by NicheNet v1; predicted
Cxcl12 (Stromal cell-derived factor 1): listed by NicheNet v1; predicted
Cxcl13 (C-X-C motif chemokine 13): listed by NicheNet v1; predicted
Cxcl16 (C-X-C motif chemokine 16): listed by NicheNet v1; predicted
Cxcl2 (C-X-C motif chemokine 2): listed by NicheNet v1; predicted
Cxcl5 (C-X-C motif chemokine 5): listed by NicheNet v1; predicted
Cxcl9 (C-X-C motif chemokine 9): listed by NicheNet v1; predicted
Gal (Galanin peptides): listed by NicheNet v1; predicted
Glu (made or released through Gls+Slc17a6+Slc17a7+Slc17a8): listed by NeuronChatDB; Neurotransmitter
Gm13306: listed by NicheNet v1; predicted
Hc: listed by NicheNet v1; predicted
Hebp1 (Heme-binding protein 1): listed by NicheNet v1; predicted
Insl5 (Insulin-like peptide INSL5): listed by NicheNet v1; predicted
Kng1 (Kininogen-1): listed by NicheNet v1; predicted
L-Glutamic acid: listed by MEBOCOST; metabolite receptor; PMID 28646511
Nms (Neuromedin-S): listed by NicheNet v1; predicted
Nmu (Neuromedin-U): listed by NicheNet v1; predicted
Npb (Neuropeptide B): listed by NicheNet v1; predicted
Npw: listed by NicheNet v1; predicted
Npy (Pro-neuropeptide Y): listed by NicheNet v1; predicted
Pdyn (Proenkephalin-B): listed by NicheNet v1; predicted
Penk (Proenkephalin-A): listed by NicheNet v1; predicted
Pf4 (Platelet factor 4): listed by NicheNet v1; predicted
Phosphoserine: listed by MEBOCOST; metabolite receptor
Pmch (Pro-MCH): listed by NicheNet v1; predicted
Pnoc (Prepronociceptin): listed by NicheNet v1; predicted
Pomc (Pro-opiomelanocortin): listed by NicheNet v1; predicted
Ppbp: listed by NicheNet v1; predicted
Ppy (Pancreatic polypeptide prohormone): listed by NicheNet v1; predicted
Pyy (Peptide YY): listed by NicheNet v1; predicted
Rln3 (Relaxin-3): listed by NicheNet v1; predicted
Saa1 (Serum amyloid A-1 protein): listed by NicheNet v1; predicted
Slc17a6+Gls: listed by CellChatDB v2; Glutamate signalling; non-protein signaling; PMID 24155668, 14612154
Slc17a6+Gls2: listed by CellChatDB v2; Glutamate signalling; non-protein signaling; PMID 24155668, 14612154
Slc17a7+Gls: listed by CellChatDB v2; Glutamate signalling; non-protein signaling; PMID 24155668, 14612154
Slc17a7+Gls2: listed by CellChatDB v2; Glutamate signalling; non-protein signaling; PMID 24155668, 14612154
Slc17a8+Gls: listed by CellChatDB v2; Glutamate signalling; non-protein signaling; PMID 24155668, 14612154
Slc17a8+Gls2: listed by CellChatDB v2; Glutamate signalling; non-protein signaling; PMID 24155668, 14612154
Slc1a1+Gls: listed by CellChatDB v2; Glutamate signalling; non-protein signaling; PMID 24155668, 14612154
Slc1a1+Gls2: listed by CellChatDB v2; Glutamate signalling; non-protein signaling; PMID 24155668, 14612154
Slc1a2+Gls: listed by CellChatDB v2; Glutamate signalling; non-protein signaling; PMID 24155668, 14612154
Slc1a2+Gls2: listed by CellChatDB v2; Glutamate signalling; non-protein signaling; PMID 24155668, 14612154
Slc1a3+Gls: listed by CellChatDB v2; Glutamate signalling; non-protein signaling; PMID 24155668, 14612154
Slc1a3+Gls2: listed by CellChatDB v2; Glutamate signalling; non-protein signaling; PMID 24155668, 14612154
Slc1a6+Gls: listed by CellChatDB v2; Glutamate signalling; non-protein signaling; PMID 24155668, 14612154
Slc1a6+Gls2: listed by CellChatDB v2; Glutamate signalling; non-protein signaling; PMID 24155668, 14612154
Slc1a7+Gls: listed by CellChatDB v2; Glutamate signalling; non-protein signaling; PMID 24155668, 14612154
Slc1a7+Gls2: listed by CellChatDB v2; Glutamate signalling; non-protein signaling; PMID 24155668, 14612154
Sst (Somatostatin): listed by NicheNet v1; predicted

Receptor: Grm4
Protein name: Metabotropic glutamate receptor 4